Reaction catalysed:
- a beta-D-galactosyl-(1->4)-N-acetyl-beta-D-glucosaminyl derivative + UDP-N-acetyl-alpha-D-glucosamine = an N-acetyl-beta-D-glucosaminyl-(1->3)-beta-D-galactosyl-(1->4)-N-acetyl-beta-D-glucosaminyl derivative + UDP + H(+)
Rhea reactions: a beta-D-galactosyl-(1->4)-N-acetyl-beta-D-glucosaminyl derivative + UDP-N-acetyl-alpha-D-glucosamine = an N-acetyl-beta-D-glucosaminyl-(1->3)-beta-D-galactosyl-(1->4)-N-acetyl-beta-D-glucosaminyl derivative + UDP + H(+) (RHEA:14389)
Cofactors recorded on its proteins: Mn(2+) (2)
Pathways recorded on its proteins:
- Protein modification; protein glycosylation (8)

Swiss-Prot proteins (8 in 2 organisms):
- Homo sapiens (Human): B3GNT2 (Q9NY97), B3GNT3 (Q9Y2A9), B3GNT4 (Q9C0J1), B3GNT8 (Q7Z7M8)
- Mus musculus (Mouse): B3GNT2 (Q9Z222), B3gnt3 (Q5JCS9), B3gnt4 (Q1RLK6), B3gnt8 (Q8R3I9)

This is EC 2.4.1.149, N-acetyllactosaminide beta-1,3-N-acetylglucosaminyltransferase.
Other names: beta-galactosyl-N-acetylglucosaminylgalactosylglucosyl-ceramide beta-1,3-acetylglucosaminyltransferase; GnTE; poly-N-acetyllactosamine extension enzyme
Class: Transferases (EC 2.-.-.-) > Glycosyltransferases (EC 2.4.-.-) > Hexosyltransferases (EC 2.4.1.-)
Comments:
- Acts on beta-galactosyl-1,4-N-acetylglucosaminyl termini on glycoproteins, glycolipids, and oligosaccharides.
- Formerly EC 2.4.1.163.
